Pathway: biotin biosynthesis
Organism: Yersinia pestis bv. Antiqua (strain Angola)

Class: Cofactor biosynthesis

Member: 8-amino-7-oxononanoate synthase, gene bioF (YpAngola_A1426), UniProt A9R3C9, EC 2.3.1.47
  6-carboxyhexanoyl-[ACP] + L-alanine + H(+) = (8S)-8-amino-7-oxononanoate + holo-[ACP] + CO2 [RHEA:42288]
  Cofactors: pyridoxal 5'-phosphate
  Evidence for the pathway: by sequence model
Member: Pimeloyl-[acyl-carrier protein] methyl ester esterase, gene bioH (YpAngola_A3748), UniProt A9R4D0, EC 3.1.1.85
  6-carboxyhexanoyl-[ACP] methyl ester + H2O = 6-carboxyhexanoyl-[ACP] + methanol + H(+) [RHEA:42700]
  Location: Cytoplasm
  Evidence for the pathway: by sequence model

Sub-pathway: biotin from 7,8-diaminononanoate
Step 1 of 2: ATP-dependent dethiobiotin synthetase BioD, gene bioD (YpAngola_A1428), UniProt A9R3D1, EC 6.3.3.3
  (7R,8S)-7,8-diammoniononanoate + CO2 + ATP = (4R,5S)-dethiobiotin + ADP + phosphate + 3 H(+) [RHEA:15805]
  Cofactors: Mg(2+)
  Location: Cytoplasm
  Function: Catalyzes a mechanistically unusual reaction, the ATP-dependent insertion of CO2 between the N7 and N8 nitrogen atoms of 7,8-diaminopelargonic acid (DAPA, also called 7,8-diammoniononanoate) to form a ureido ring.
  Evidence for the pathway: by sequence model
Step 2 of 2: Biotin synthase, gene bioB (YpAngola_A1425), UniProt A9R3C8, EC 2.8.1.6
  (4R,5S)-dethiobiotin + (sulfur carrier)-SH + 2 reduced [2Fe-2S]-[ferredoxin] + 2 S-adenosyl-L-methionine = (sulfur carrier)-H + biotin + 2 5'-deoxyadenosine + 2 L-methionine + 2 oxidized [2Fe-2S]-[ferredoxin] [RHEA:22060]
  Cofactors: [4Fe-4S] cluster, [2Fe-2S] cluster
  Evidence for the pathway: by sequence model
